D-Xylose Sensing in Saccharomyces cerevisiae: Insights from D-Glucose Signaling and Native D-Xylose Utilizers
D-Xylose Sensing in Saccharomyces cerevisiae: Insights from D-Glucose Signaling and Native D-Xylose Utilizers. Daniel P. Brink, et al. Int J Mol Sci. 2021 Nov;22(22):12410. PMC8625115, F4

Overview of the S. cerevisiae TOR pathway that responds to nutrient availability and controls several biosynthetic and metabolic processes. The TOR pathway senses availability and the type of nitrogen (e.g., amino acids and inorganic nitrogen) and sends signals to induce the transcriptional machinery and nitrogen catabolic pathways. TOR acts in concert with the cAMP/PKA pathway to sense d-glucose and nitrogen availability and, if both signals are present, represses the Dot6p/Tod6p transcriptional machinery repressors. When d-glucose limitation is sensed by the SNF1/Mig1p pathway, cross-talk signals are sent to repress the TOR pathway. Arrows with arrowheads: induction; arrows with hammerheads: repression; dashed arrows: signaling. Blue shapes: cAMP/PKA pathway; pink shapes: TOR pathways; orange shapes: SNF1/Mig1p; white shapes: proteins from other pathways. Adapted from [,,,].
